Category: Biotin
Organism: Homo sapiens
Source: UniProt keyword, keyword

Members (6):
1. ACACA, ACACB, MCCC1, PC, PCCA, SLC5A6